# TPP regulon

Organism: Comamonas testosteroni KF-1
Source: RegPrecise 3
Regulator type: RNA regulatory element
Size: 8 genes in 3 operons
Method: comparative genomics reconstruction; positions are relative to the first gene's start codon

Regulated operons:
- PF04443-PF05893-thiZ-thiX-thiY-oarX. Element: GCGCCGCGCTCCGGG... at -163 (score 48.7). Genes: PF04443 (CtesDRAFT_2085): Acyl-protein synthetase, LuxE; PF05893 (CtesDRAFT_2084): putative acyl-CoA reductase; thiZ (CtesDRAFT_2083): Hydroxymethylpyrimidine ABC transporter, ATPase component; thiX (CtesDRAFT_2082): Hydroxymethylpyrimidine ABC transporter, transmembrane component; thiY (CtesDRAFT_2081): Hydroxymethylpyrimidine ABC transporter, substrate-binding component; oarX (CtesDRAFT_2080): Thiamin-related 3-oxoacyl-[acyl-carrier protein] reductase OarX.
- cytX. Element: GCAGCAATGCTGGGG... at -213 (score 32.2). Genes: cytX (CtesDRAFT_0940): Predicted hydroxymethylpyrimidine transporter CytX.
- thiC. Element: ATGCAGCTCCGGGGT... at -346 (score 58). Genes: thiC (CtesDRAFT_0498): Thiamin biosynthesis protein ThiC.

Biological process: Thiamine biosynthesis
Effector: Thiamine pyrophosphate
Regulator family: RF00059
Regulog: TPP - Comamonadaceae
